Regulator: ROX1
Organism: Saccharomyces cerevisiae S288C
Source: Saccharomyces Genome Database
Regulator gene: YPR065W, Rox1p

Targets (71):
- MAK16 (YAL025C), ribosome biosynthesis protein MAK16: microarray RNA expression level
- CDC19 (YAL038W), pyruvate kinase CDC19: chromatin immunoprecipitation-chip
- CYC3 (YAL039C), holocytochrome c synthase CYC3: chromatin immunoprecipitation-chip
- YBL029C-A, uncharacterized protein: chromatin immunoprecipitation-chip
- YBL029W, uncharacterized protein: chromatin immunoprecipitation-chip
- PET9 (YBL030C), ADP/ATP carrier protein PET9: chromatin immunoprecipitation-chip
- AAC3 (YBR085W), ADP/ATP carrier protein AAC3: microarray RNA expression level
- ICS2 (YBR157C), Ics2p: chromatin immunoprecipitation-chip
- AMN1 (YBR158W), Amn1p: chromatin immunoprecipitation-chip
- HEM13 (YDR044W), coproporphyrinogen oxidase: microarray RNA expression level
- SED1 (YDR077W), Sed1p: chromatin immunoprecipitation-chip
- YAP6 (YDR259C), Yap6p: chromatin immunoprecipitation-chip
- SUR2 (YDR297W), sphingosine hydroxylase: microarray RNA expression level
- SIT1 (YEL065W), siderophore transporter: microarray RNA expression level
- LCP5 (YER127W), small subunit rRNA maturation protein LCP5: microarray RNA expression level
- FTR1 (YER145C), high-affinity iron permease FTR1: microarray RNA expression level
- SPI1 (YER150W), Spi1p: microarray RNA expression level
- DUG1 (YFR044C), metallodipeptidase: microarray RNA expression level
- PMC1 (YGL006W), calcium-transporting ATPase PMC1: chromatin immunoprecipitation-chip
- YGL006W-A, uncharacterized protein: chromatin immunoprecipitation-chip
- YGL007C-A, uncharacterized protein: chromatin immunoprecipitation-chip
- PMA1 (YGL008C), H(+)-exporting P2-type ATPase PMA1: chromatin immunoprecipitation-chip
- ZRT1 (YGL255W), high-affinity Zn(2+) transporter ZRT1: microarray RNA expression level
- SCM4 (YGR049W), Scm4p: microarray RNA expression level
- ECL1 (YGR146C), Ecl1p: chromatin immunoprecipitation-chip
- YGR146C-A, uncharacterized protein: chromatin immunoprecipitation-chip
- CBP4 (YGR174C), Cbp4p: microarray RNA expression level
- ERG1 (YGR175C), squalene monooxygenase: microarray RNA expression level
- RNR4 (YGR180C), ribonucleotide-diphosphate reductase subunit RNR4: microarray RNA expression level
- COQ6 (YGR255C), putative N,N-dimethylaniline monooxygenase COQ6: chromatin immunoprecipitation-chip
- GND2 (YGR256W), phosphogluconate dehydrogenase (decarboxylating) GND2: chromatin immunoprecipitation-chip
- RPF1 (YHR088W), rRNA-binding ribosome biosynthesis protein RPF1: chromatin immunoprecipitation-chip
- HXT1 (YHR094C), hexose transporter HXT1: chromatin immunoprecipitation-chip
- VHR1 (YIL056W), Vhr1p: chromatin immunoprecipitation-chip
- COX5B (YIL111W), cytochrome c oxidase subunit Vb: microarray RNA expression level
- DJP1 (YIR004W), Djp1p: microarray RNA expression level
- ANB1 (YJR047C), translation elongation factor eIF-5A: microarray RNA expression level
- CYC1 (YJR048W), cytochrome c isoform 1: microarray RNA expression level
- LIA1 (YJR070C), deoxyhypusine monooxygenase: microarray RNA expression level
- DAN1 (YJR150C), Dan1p: microarray RNA expression level
- LAC1 (YKL008C), sphingosine N-acyltransferase LAC1: microarray RNA expression level
- HAP4 (YKL109W), transcription factor HAP4: chromatin immunoprecipitation-chip
- KTI12 (YKL110C), Kti12p: chromatin immunoprecipitation-chip
- FYV7 (YLR068W), Fyv7p: microarray RNA expression level
- RRT15 (YLR162W-A), Rrt15p: microarray RNA expression level
- VPS63 (YLR261C), Vps63p: microarray RNA expression level
- VRP1 (YLR337C), Vrp1p: microarray RNA expression level
- HUG1 (YML058W-A), Hug1p: microarray RNA expression level
- TAP42 (YMR028W), Tap42p: microarray RNA expression level
- FET3 (YMR058W), ferroxidase FET3: microarray RNA expression level
- GID8 (YMR135C), glucose-induced degradation complex subunit GID8: chromatin immunoprecipitation-chip
- GAT2 (YMR136W), Gat2p: chromatin immunoprecipitation-chip
- PRP24 (YMR268C), U6 snRNP complex subunit PRP24: microarray RNA expression level
- YMR315W, uncharacterized protein: chromatin immunoprecipitation-chip
- DIA1 (YMR316W), Dia1p: microarray RNA expression level
- FET4 (YMR319C), Fet4p: microarray RNA expression level
- NCE103 (YNL036W), carbonate dehydratase NCE103: chromatin immunoprecipitation-chip
- IDH1 (YNL037C), isocitrate dehydrogenase (NAD(+)) IDH1: chromatin immunoprecipitation-chip
- CYB5 (YNL111C), Cyb5p: microarray RNA expression level
- CMK2 (YOL016C), calmodulin-dependent protein kinase CMK2: microarray RNA expression level
- ENB1 (YOL158C), Enb1p: microarray RNA expression level
- TIR2 (YOR010C), putative GPI-anchored mannoprotein: microarray RNA expression level
- HMS1 (YOR032C), Hms1p: chromatin immunoprecipitation-chip
- YOR032W-A, uncharacterized protein: chromatin immunoprecipitation-chip
- AKR2 (YOR034C), putative palmitoyltransferase AKR2: microarray RNA expression level
- GAC1 (YOR178C), protein phosphatase regulator GAC1: chromatin immunoprecipitation-chip
- FIT2 (YOR382W), Fit2p: microarray RNA expression level
- FIT3 (YOR383C), Fit3p: microarray RNA expression level
- CMR3 (YPR013C), Cmr3p: chromatin immunoprecipitation-chip
- YPR063C, uncharacterized protein: chromatin immunoprecipitation-chip
- ROX1 (YPR065W), Rox1p: chromatin immunoprecipitation-chip
